RAS/RAF/MEK/ERK pathway and representative inhibitors. Adapted from Ryall et al. Acta Neuropathol Commun 2020;8:30, under the terms of the Creative Commons License (CC-BY) [27]
Current Perspectives on Pediatric Low-Grade Gliomas: Focus on BRAF and MEK Inhibition. Jin Kyung Suh, et al. Brain Tumor Res Treat. 2026 Jan;14(1). PMC12891966, F3

Schematic diagram of the RAS/RAF/MEK/ERK pathway and representative inhibitors. Adapted from Ryall et al. Acta Neuropathol Commun 2020;8:30, under the terms of the Creative Commons License (CC-BY) [27]

Text mining of the figure suggests these Homo sapiens genes: NTRK2, NTRK1, NTRK3, ALK, PDGFRA, ROS1, FGFR1, FGFR2, PTPN11, NF1, PTEN, MTOR
